Complex: Vangl1-Dvl1 complex
Species: Mus musculus
Database: CORUM
Functions: plasma membrane
Cell line: E13.5 mouse embryos
Purification: anti tag coimmunoprecipitation; pull down; two hybrid
Reference: PMID 15456783

Subunits (2):
- Dvl1 (dishevelled segment polarity protein 1): Segment polarity protein dishevelled homolog DVL-1
- Vangl1 (VANGL planar cell polarity 1): Vang-like protein 1
